Pathway: L-leucine biosynthesis
Organism: Burkholderia multivorans (strain ATCC 17616 / 249)

Class: Amino-acid biosynthesis

Sub-pathway: L-leucine from 3-methyl-2-oxobutanoate
Step 1 of 4: 2-isopropylmalate synthase, gene leuA (Bmul_1018), UniProt A9AJN4, EC 2.3.3.13
  3-methyl-2-oxobutanoate + acetyl-CoA + H2O = (2S)-2-isopropylmalate + CoA + H(+) [RHEA:21524]
  Cofactors: Mn(2+)
  Location: Cytoplasm
  Function: Catalyzes the condensation of the acetyl group of acetyl-CoA with 3-methyl-2-oxobutanoate (2-ketoisovalerate) to form 3-carboxy-3-hydroxy-4-methylpentanoate (2-isopropylmalate).
  Evidence for the pathway: by sequence model
Step 2 of 4: 3-isopropylmalate dehydratase small subunit, gene leuD (Bmul_4628), UniProt A9AMB3, EC 4.2.1.33
  (2R,3S)-3-isopropylmalate = (2S)-2-isopropylmalate [RHEA:32287]
  Function: Catalyzes the isomerization between 2-isopropylmalate and 3-isopropylmalate, via the formation of 2-isopropylmaleate.
  Evidence for the pathway: by sequence model
Step 3 of 4: 3-isopropylmalate dehydrogenase, gene leuB (Bmul_4627), UniProt Q845W3, EC 1.1.1.85
  (2R,3S)-3-isopropylmalate + NAD(+) = 4-methyl-2-oxopentanoate + CO2 + NADH [RHEA:32271]
  Cofactors: Mg(2+), Mn(2+)
  Location: Cytoplasm
  Function: Catalyzes the oxidation of 3-carboxy-2-hydroxy-4-methylpentanoate (3-isopropylmalate) to 3-carboxy-4-methyl-2-oxopentanoate. The product decarboxylates to 4-methyl-2 oxopentanoate.
  Evidence for the pathway: by sequence model
